Curated chemical-gene interactions, Comparative Toxicogenomics Database
Organism: Rattus norvegicus

The compound results in increased phosphorylation of protein:
- Akt1, Creb1 (PMID 18276108)

The compound results in decreased expression of protein:
- Casp3 (PMID 37105514)

The compound results in increased expression of protein:
- Rapgef3 (PMID 18276108)

The compound results in increased degradation of protein:
- Snca (PMID 37105514)

Interactions in context:
- 2-(4-morpholinyl)-8-phenyl-4H-1-benzopyran-4-one inhibits the reaction [the compound promotes the reaction [Nitroprusside results in increased phosphorylation of AKT1 protein]] (PMID 18276108)
- RAPGEF3 mutant form inhibits the reaction [the compound results in increased phosphorylation of AKT1 protein] (PMID 18276108)
- the compound promotes the reaction [Nitroprusside results in increased phosphorylation of AKT1 protein] (PMID 18276108)
- the compound inhibits the reaction [Rotenone results in increased expression of ATF6 protein] (PMID 37105514)
- the compound inhibits the reaction [Cisplatin results in increased expression of BAX mRNA] (PMID 33757793)
- the compound inhibits the reaction [Cisplatin results in increased expression of BAX protein] (PMID 33757793)
- the compound inhibits the reaction [Cisplatin results in decreased expression of BCL2 mRNA] (PMID 33757793)
- the compound inhibits the reaction [Cisplatin results in decreased expression of BCL2 protein] (PMID 33757793)
- the compound inhibits the reaction [Rotenone results in decreased expression of BDNF protein] (PMID 36706892)
- the compound inhibits the reaction [Cisplatin results in increased activity of CASP3 protein] (PMID 33757793)
- the compound inhibits the reaction [Cisplatin results in increased expression of CASP3 mRNA] (PMID 33757793)
- the compound inhibits the reaction [Rotenone results in increased expression of CASP3 protein] (PMID 37105514)
- the compound inhibits the reaction [Cisplatin results in decreased activity of CAT protein] (PMID 33757793)
- the compound inhibits the reaction [Rotenone results in decreased activity of CAT protein] (PMID 36706892)
- N-(2-(4-bromocinnamylamino)ethyl)-5-isoquinolinesulfonamide inhibits the reaction [the compound promotes the reaction [Nitroprusside results in increased phosphorylation of CREB1 protein]] (PMID 18276108)
- the compound inhibits the reaction [Rotenone results in decreased phosphorylation of CREB1 protein] (PMID 36706892)
- the compound promotes the reaction [Nitroprusside results in increased phosphorylation of CREB1 protein] (PMID 18276108)
- the compound inhibits the reaction [Rotenone results in increased expression of DDIT3 protein] (PMID 37105514)
- the compound inhibits the reaction [Rotenone results in decreased expression of HMOX1 protein] (PMID 37105514)
- the compound promotes the reaction [Cisplatin results in increased activity of HMOX1 protein] (PMID 33757793)
- the compound promotes the reaction [Cisplatin results in increased expression of HMOX1 mRNA] (PMID 33757793)
- the compound inhibits the reaction [Cisplatin results in increased expression of IL1B protein] (PMID 33757793)
- the compound inhibits the reaction [Rotenone results in increased expression of IL6 protein] (PMID 36706892)
- [the compound co-treated with Rotenone] results in increased expression of and results in increased localization of NFE2L2 protein (PMID 37105514)
- the compound promotes the reaction [Cisplatin results in increased expression of NFE2L2 mRNA] (PMID 33757793)
- the compound inhibits the reaction [Rotenone results in decreased expression of NGF protein] (PMID 36706892)
- the compound promotes the reaction [Cisplatin results in increased expression of NQO1 mRNA] (PMID 33757793)
- the compound inhibits the reaction [Rotenone results in increased activity of PDE4A protein] (PMID 36706892)
- the compound inhibits the reaction [Rotenone results in increased expression of PPP1CC protein] (PMID 36706892)
- the compound inhibits the reaction [Rotenone results in decreased phosphorylation of PPP1R1B protein] (PMID 36706892)
- the compound inhibits the reaction [Rotenone results in decreased expression of PRKACA protein] (PMID 36706892)
- the compound inhibits the reaction [Cisplatin results in increased expression of RELA mRNA] (PMID 33757793)
- the compound inhibits the reaction [Rotenone results in increased expression of RELA protein] (PMID 36706892)
- the compound inhibits the reaction [Rotenone results in increased expression of SNCA protein] (PMID 37105514)
- the compound inhibits the reaction [Cisplatin results in increased expression of TNF protein] (PMID 33757793)
- the compound inhibits the reaction [Rotenone results in increased expression of TNF protein] (PMID 36706892)

Effects on cell and tissue processes:
- 2-(4-morpholinyl)-8-phenyl-4H-1-benzopyran-4-one inhibits the reaction [the compound inhibits the reaction [Nitroprusside results in increased apoptotic process]], in Embryo, Mammalian, Heart, Cell Line (PMID 18276108)
- 2-(4-morpholinyl)-8-phenyl-4H-1-benzopyran-4-one inhibits the reaction [the compound inhibits the reaction [Nitroprusside results in increased apoptotic process]], in Myocytes, Cardiac, Cell Line (PMID 18276108)
- KT 5720 inhibits the reaction [the compound inhibits the reaction [Nitroprusside results in increased apoptotic process]], in Embryo, Mammalian, Heart, Cell Line (PMID 18276108)
- N-(2-(4-bromocinnamylamino)ethyl)-5-isoquinolinesulfonamide inhibits the reaction [the compound inhibits the reaction [Nitroprusside results in increased apoptotic process]], in Embryo, Mammalian, Heart, Cell Line (PMID 18276108)
- N-(2-(4-bromocinnamylamino)ethyl)-5-isoquinolinesulfonamide inhibits the reaction [the compound inhibits the reaction [Nitroprusside results in increased apoptotic process]], in Myocytes, Cardiac, Cell Line (PMID 18276108)
- RAPGEF3 mutant form inhibits the reaction [the compound inhibits the reaction [Nitroprusside results in increased apoptotic process]], in Embryo, Mammalian, Heart, Cell Line (PMID 18276108)
- the compound inhibits the reaction [Nitroprusside results in increased apoptotic process], in Embryo, Mammalian, Heart, Cell Line (PMID 18276108)
- the compound inhibits the reaction [Nitroprusside results in increased apoptotic process], in Myocytes, Cardiac, Cell Line (PMID 18276108)
- the compound results in increased cAMP biosynthetic process, in Embryo, Mammalian, Heart, Cell Line (PMID 18276108)
- the compound results in increased cAMP biosynthetic process, in Myocytes, Cardiac, Cell Line (PMID 18276108)
- [the compound co-treated with Cisplatin] results in increased cAMP-dependent protein kinase activity, in Testis (PMID 33757793)
- the compound inhibits the reaction [[Rotenone affects cAMP metabolic process] which results in decreased abundance of Cyclic AMP], in Corpus Striatum (PMID 36706892)
- the compound promotes the reaction [[Cisplatin affects cAMP metabolic process] which results in increased abundance of Cyclic AMP], in Testis (PMID 33757793)
- the compound results in increased cAMP transport, in Trachea, Extracellular Fluid (PMID 37442289)
- [the compound results in increased cAMP transport] which results in increased export of Cyclic AMP, in Trachea, Extracellular Fluid (PMID 37442289)
- verlukast inhibits the reaction [[the compound results in increased cAMP transport] which results in increased export of Cyclic AMP], in Trachea, Extracellular Fluid (PMID 37442289)
- the compound inhibits the reaction [Rotenone results in decreased cell redox homeostasis], in Mesencephalon (PMID 37105514)
- the compound inhibits the reaction [[Rotenone affects dopamine metabolic process] which results in decreased abundance of Dopamine], in Corpus Striatum (PMID 36706892)
- the compound inhibits the reaction [[Cisplatin affects glutathione metabolic process] which results in decreased abundance of Glutathione], in Testis (PMID 33757793)
- the compound inhibits the reaction [[Rotenone affects glutathione metabolic process] which results in decreased abundance of Glutathione], in Corpus Striatum (PMID 36706892)
- the compound inhibits the reaction [[Cisplatin affects lipid catabolic process] which results in increased abundance of Malondialdehyde], in Testis (PMID 33757793)
- the compound inhibits the reaction [[Rotenone results in increased lipid oxidation] which results in increased abundance of Malondialdehyde], in Corpus Striatum (PMID 36706892)
- the compound inhibits the reaction [Rotenone results in decreased locomotion involved in locomotory behavior] (PMID 36706892)
- the compound inhibits the reaction [Rotenone results in increased microglial cell activation], in Corpus Striatum (PMID 36706892)
- the compound inhibits the reaction [Rotenone results in increased microglial cell activation], in Substantia Nigra (PMID 36706892)
- the compound inhibits the reaction [Rotenone results in increased negative regulation of dopamine biosynthetic process], in Brain, Corpus Striatum (PMID 37105514)
- the compound affects the reaction [Rotenone results in increased negative regulation of locomotion], in Brain, Hindlimb (PMID 37105514)
- the compound inhibits the reaction [[Cisplatin affects nitric oxide metabolic process] which results in increased abundance of Nitric Oxide], in Testis (PMID 33757793)
- the compound inhibits the reaction [Rotenone results in increased positive regulation of dopamine metabolic process], in Brain, Corpus Striatum (PMID 37105514)
- the compound inhibits the reaction [Rotenone results in increased regulation of lipid catabolic process], in Mesencephalon (PMID 37105514)
- the compound inhibits the reaction [Rotenone affects regulation of proteasome core complex assembly], in Mesencephalon (PMID 37105514)
- [the compound results in increased regulation of proteasome core complex assembly] which results in decreased expression of SNCA protein, in Mesencephalon (PMID 37105514)
- the compound inhibits the reaction [Cisplatin results in decreased spermatogenesis], in Epididymis (PMID 33757793)
- the compound inhibits the reaction [Cisplatin results in decreased sperm motility], in Epididymis (PMID 33757793)
- the compound inhibits the reaction [Rotenone results in decreased superoxide dismutase activity], in Corpus Striatum (PMID 36706892)
- the compound inhibits the reaction [[Cisplatin affects testosterone biosynthetic process] which results in decreased abundance of Testosterone], in Serum (PMID 33757793)
- the compound inhibits the reaction [Carbachol results in increased vasoconstriction], in Trachea (PMID 37442289)

Compound: Roflumilast (MeSH C424423)
